Mechanisms that promote resistance to PI3K pathway inhibition
The phosphoinositide 3-kinase pathway and therapy resistance in cancer. Kristin K. Brown, et al. F1000Prime Rep. 2015;7:13. PMC4335789, Figure 1

More than 30 small molecule inhibitors targeting the phosphoinositide 3-kinase (PI3K) pathway are currently in clinical trials for cancer therapy. PI3K inhibition can promote anti-tumor responses, but drug resistance mechanisms frequently limit the efficacy of PI3K pathway inhibition. Mechanisms of resistance to the PI3K pathway inhibitors involve the incomplete inhibition of pathway activity, reactivation of the PI3K pathway or activation of alternative pro-survival pathways.GF, growth factor; mTOR, mammalian target of rapamycin; mTORC1, mTOR complex 1; mTORC2, mTOR complex 2; PDK-1, phosphoinositide-dependent kinase-1; PIP3, phosphatidylinositol (3,4,5)-trisphosphate; PTEN, phosphatase and tensin homolog; PI3K, phosphoinositide 3-kinase; RTK, receptor tyrosine kinase.

Automatic matches of the figure's words to Homo sapiens gene names (unchecked): MTOR, PTEN, PDK1
